An enzyme

[Reaction]
  dTDP-alpha-D-fucopyranose + NAD(P)+ = dTDP-4-dehydro-6-deoxy-alpha-D-glucose + NAD(P)H + H+

[Reactions in KEGG]
  dTDP-D-fucose + NADP+ <=> dTDP-4-oxo-6-deoxy-D-glucose + NADPH + H+ (R05687)

[Substrates]
  dTDP-alpha-D-fucopyranose; NAD+; NADP+

[Products]
  dTDP-4-dehydro-6-deoxy-alpha-D-glucose; NADH; NADPH; H+

[Pathways]
  Polyketide sugar unit biosynthesis (map00523)
  O-Antigen nucleotide sugar biosynthesis (map00541)
  Metabolic pathways (map01100)
  Biosynthesis of secondary metabolites (map01110)

This enzyme is dTDP-4-dehydro-6-deoxyglucose reductase.
EC 1.1.1.266
Class: Oxidoreductases > Acting on the CH-OH group of donors > With NAD+ or NADP+ as acceptor
Systematic name: dTDP-alpha-D-fucopyranose:NAD(P)+ oxidoreductase
Also called: dTDP-4-keto-6-deoxyglucose reductase; dTDP-D-fucose:NADP+ oxidoreductase; Fcf1; dTDP-6-deoxy-D-xylo-hex-4-ulopyranose reductase

[Comment]
  The enzymes from the Gram-negative bacteria Aggregatibacter actinomycetemcomitans and Escherichia coli O52 are involved in activation of fucose for incorporation into capsular polysaccharide O-antigens [1,3]. The enzyme from the Gram-positive bacterium Anoxybacillus tepidamans (Geobacillus tepidamans) is involved in activation of fucose for incorporation into the organism's S-layer [2]. The enzyme from Escherichia coli O52 has a higher catalytic efficiency with NADH than with NADPH [3].

[Orthologs]
  dTDP-4-dehydro-6-deoxyglucose reductase (fcd, K13306)

[History]
  EC 1.1.1.266 created 2001, modified 2013

[References]
  Yoshida Y et al. A novel NDP-6-deoxyhexosyl-4-ulose reductase in the pathway for the synthesis of thymidine diphosphate-D-fucose. J Biol Chem 274:16933-9 (1999) PMID:10358040
  Zayni S et al. The dTDP-4-dehydro-6-deoxyglucose reductase encoding fcd gene is part of the surface layer glycoprotein glycosylation gene cluster of Geobacillus tepidamans GS5-97T. Glycobiology 17:433-43 (2007) PMID:17202151
  Wang Q et al. Characterization of the dTDP-D-fucofuranose biosynthetic pathway in Escherichia coli O52. Mol Microbiol 70:1358-67 (2008) PMID:19019146
